Pathway figure: Crucial steps toward institution of B-cell alloimmunity and action sites of multiple desensitization strategies interfering immune effector mechanisms
Paper: Desensitization in HLA-incompatible kidney transplant recipients: current strategies and emerging perspectives. Mahmut Altindal, et al. Clin Kidney J. 2025 Aug;18(8). PMC12315108, F2
Text mining of the figure suggests these Homo sapiens genes: APC, IL6R, CD28, CTLA4, CD40, CD19, GC

Caption: Crucial steps toward institution of B-cell alloimmunity and action sites of multiple desensitization strategies interfering immune effector mechanisms. APCs present HLA antigens to naive T cells. Activated T and B cells migrate to GC and the former differentiate into Tfh cells. These cells stimulate proliferation and differentiation of GC B cells, which lead to generation of memory B cells or antibody-producing short- (plasmablasts) and long-lived plasma cells. Plasmablasts secrete IL-6, augmenting formation of more germinal centers. Binding of antibodies to the allograft endothelium may invoke NK cell, macrophage and neutrophil activation through FcγR and induce complement activation via the classical pathway. Co-stimulation blockers, agents blocking survival factors and monoclonal antibodies acting through interleukin-6/IL-6 receptors may disrupt GC formation, hinder B-cell activation and differentiation, hamper the formation or durability of plasma cells. CD38 monoclonal antibodies interfere with antibody-producing plasma cells and NK cells while proteosome inhibitors deplete plasma cells. Complement inhibitors either disrupt the C1 complex or block the terminal component C5 and the formation of the MAC. DSAs can be addressed directly either by cleaving IgG with imlifidase or antagonizing the FcRn that accelerates the catabolism of IgG. *The immunomodulatory activity of IVIG is provided by multiple inhibitory actions on B and T cells, and complement cascade activation, antibody formation, and recycling. APC, antigen presenting cell; CP, classical pathway; FcγR, Fc gamma receptor; FcRn, Fc neonatal receptor; LLPC, long-lived plasma cells; MAC, membrane attack complex
